A KEGG ortholog group

Reactions catalysed
  (3R)-3-Hydroxyacyl-CoA <=> trans-2,3-Dehydroacyl-CoA + H2O (R09698)

Functional classification
  KEGG Orthology (KO) > Not Included in Pathway or Brite > Unclassified: metabolism > Enzymes with EC numbers
  Enzymes > 4. Lyases > 4.2  Carbon-oxygen lyases > 4.2.1  Hydro-lyases > 4.2.1.119  enoyl-CoA hydratase 2

Name of this ortholog: peroxisomal enoyl-CoA hydratase 2
KEGG ortholog K19658
Symbol: ECH2
EC: 4.2.1.119

Genes in model organisms
  Arabidopsis thaliana (thale cress): ECH2
  Oryza sativa japonica (Japanese rice): 4347752

References
  Goepfert S et al. Identification and functional characterization of a monofunctional peroxisomal enoyl-CoA hydratase 2 that participates in the degradation of even cis-unsaturated fatty acids in Arabidopsis thaliana. J Biol Chem 281:35894-903 (2006) doi:10.1074/jbc.M606383200
